Left side:
- (3E,5Z,8Z,11Z)-tetradecatetraenoyl-CoA [(3E,5Z,8Z,11Z)-tetradecatetraenoyl-CoA(4−)]: CHEBI:233797; formula C35H50N7O17P3S, charge -4; SMILES CC/C=C\C/C=C\C/C=C\C=C\CC(=O)SCCNC(=O)CCNC(=O)[C@H](O)C(C)(C)COP(=O)([O-])OP(=O)([O-])OC[C@H]1O[C@@H](n2cnc3c(N)ncnc32)[C@H](O)[C@@H]1OP(=O)([O-])[O-]
Right side:
- (2E,4E,8Z,11Z)-tetradecatetraenoyl-CoA [(2E,4E,8Z,11Z)-tetradecatetraenoyl-CoA(4−)]: CHEBI:233798; formula C35H50N7O17P3S, charge -4; SMILES CC/C=C\C/C=C\CC/C=C/C=C/C(=O)SCCNC(=O)CCNC(=O)[C@H](O)C(C)(C)COP(=O)([O-])OP(=O)([O-])OC[C@H]1O[C@@H](n2cnc3c(N)ncnc32)[C@H](O)[C@@H]1OP(=O)([O-])[O-]
Reaction SMILES (left to right): CC/C=C\C/C=C\C/C=C\C=C\CC(=O)SCCNC(=O)CCNC(=O)[C@H](O)C(C)(C)COP(=O)([O-])OP(=O)([O-])OC[C@H]1O[C@@H](N2C=NC3=C2N=CN=C3N)[C@H](O)[C@@H]1OP(=O)([O-])[O-]>>CC/C=C\C/C=C\CC/C=C/C=C/C(=O)SCCNC(=O)CCNC(=O)[C@H](O)C(C)(C)COP(=O)([O-])OP(=O)([O-])OC[C@H]1O[C@@H](N2C=NC3=C2N=CN=C3N)[C@H](O)[C@@H]1OP(=O)([O-])[O-]
Status: preliminary, chemically balanced.

Enzymes curated in Swiss-Prot (3 proteins, 3 organisms):
- Homo sapiens (Human): ECH1, Delta(3,5)-Delta(2,4)-dienoyl-CoA isomerase, mitochondrial (Q13011; physiological direction left-to-right; curator inference; PMID:26474213)
- Mus musculus (Mouse): Ech1, Delta(3,5)-Delta(2,4)-dienoyl-CoA isomerase, mitochondrial (O35459; physiological direction left-to-right; by similarity)
- Rattus norvegicus (Rat): Ech1, Delta(3,5)-Delta(2,4)-dienoyl-CoA isomerase, mitochondrial (Q62651; physiological direction left-to-right; curator inference; PMID:11278886, PMID:9417087)

Literature: PMID:10760462, PMID:26474213, PMID:35951481

These participants make up RHEA:84543: (3E,5Z,8Z,11Z)-tetradecatetraenoyl-CoA = (2E,4E,8Z,11Z)-tetradecatetraenoyl-CoA
Gene Ontology function: GO:0051750 delta(3,5)-delta(2,4)-dienoyl-CoA isomerase activity
Comment: Inferred from experimental evidence in parent RHEA:45240.
Specific form of: a (3E,5Z)-dienoyl-CoA = a (2E,4E)-(5,6-saturated)-dienoyl-CoA (RHEA:45240)
